Organism: Bos taurus
Type: enzyme
General function: Involved in protein binding

Associated metabolites:
Zinc

Protein: TRAF4 protein (gene TRAF4, UniProt A7MBK6, BMDBP02309)